cell cycle: g2/m checkpoint
Signed pathway graph from BioCarta. Organism: Homo sapiens.
Genes (20): ATM, ATR, BRCA1, CDC34, CDKN1A, CDKN2D, CHEK1, CHEK2, EP300, GADD45A, MDM2, MYT1, PI4KA, PRKDC, RASGRF1, RPS6KA1, SFN, TP53, WEE1, YWHAH

DNA damage activates or gives rise to (+) ATM; PRKDC; ATR
ATR activates or gives rise to (+) TP53; CHEK1; CHEK2; BRCA1
PRKDC activates or gives rise to (+) TP53
ATM activates or gives rise to (+) TP53; CHEK2; BRCA1; CHEK1
CHEK1 activates or gives rise to (+) RASGRF1
BRCA1 promotes (+) DNA repair (process)
CHEK2 activates or gives rise to (+) TP53; RASGRF1
EP300 activates transcription of (+) GADD45A; CDKN1A; SFN
CDKN2D activates or gives rise to (+) MDM2/p19; TP53
WEE1 activates or gives rise to (+) Cyclin B/CDC2
WEE1 promotes (+) protein ubiquitination (process)
p53/MDM2 activates or gives rise to (+) MDM2/p19; TP53
TP53 activates transcription of (+) GADD45A; CDKN1A; SFN
CDKN1A activates or gives rise to (+) Cyclin B/CDC2
GADD45A activates or gives rise to (+) Cyclin B/CDC2
CDC34 promotes (+) protein ubiquitination (process)
RPS6KA1 activates or gives rise to (+) MYT1
PIK4CA activates or gives rise to (+) MYT1; RASGRF1
MYT1 activates or gives rise to (+) Cyclin B/CDC2
Cyclin B/CDC2 activates or gives rise to (+) RASGRF1; PIK4CA
14-3-3-sigma/CDC2/CYCLIN B is a complex of Cyclin B/CDC2, SFN
RASGRF1 activates or gives rise to (+) Cyclin B/CDC2
CDC25/14-3-3 is a complex of YWHAH, RASGRF1